Organism: Homo sapiens

Complexes listed under this subunit:
- [this subunit] x2 [PDB; PDB:3dre, PDB:7tun, PDB:3drb, PDB:3b6r]

Subunit: CKB